Relations of Homo sapiens NALCN in HumanCyc, through Pathway Commons
Pathway Commons derived these pairs by rule from the database's reactions. Any PMIDs belong to those reactions, and may not test the pair.

NALCN catalyses a step that follows the step catalysed by ATP1A1 [PMID 1309946, 1325650, 2430951, 2477373, 2559024, 2838329 and 51 more]; ATP1A2 [PMID 1309946, 1325650, 2430951, 2477373, 2559024, 2838329 and 51 more]; ATP1A3 [PMID 1309946, 1325650, 2430951, 2477373, 2559024, 2838329 and 51 more]; ATP1A4 [PMID 1309946, 1325650, 2430951, 2477373, 2559024, 2838329 and 51 more]; ATP1B1 [PMID 1309946, 1325650, 2430951, 2477373, 2559024, 2838329 and 51 more]; ATP1B2 [PMID 1309946, 1325650, 2430951, 2477373, 2559024, 2838329 and 51 more]; ATP1B3 [PMID 1309946, 1325650, 2430951, 2477373, 2559024, 2838329 and 51 more]; FXYD2 [PMID 1309946, 1325650, 2430951, 2477373, 2559024, 2838329 and 51 more]; NKAIN1; NKAIN2; NKAIN3; NKAIN4; SLC24A2; SLC24A3; SLC24A4; SLC24A5; SLC8A1; SLC8A2.
NALCN catalyses a step that precedes the step catalysed by ATP1A1 [PMID 1309946, 1325650, 2430951, 2477373, 2559024, 2838329 and 51 more]; ATP1A2 [PMID 1309946, 1325650, 2430951, 2477373, 2559024, 2838329 and 51 more]; ATP1A3 [PMID 1309946, 1325650, 2430951, 2477373, 2559024, 2838329 and 51 more]; ATP1A4 [PMID 1309946, 1325650, 2430951, 2477373, 2559024, 2838329 and 51 more]; ATP1B1 [PMID 1309946, 1325650, 2430951, 2477373, 2559024, 2838329 and 51 more]; ATP1B2 [PMID 1309946, 1325650, 2430951, 2477373, 2559024, 2838329 and 51 more]; ATP1B3 [PMID 1309946, 1325650, 2430951, 2477373, 2559024, 2838329 and 51 more]; FXYD2 [PMID 1309946, 1325650, 2430951, 2477373, 2559024, 2838329 and 51 more]; NKAIN1; NKAIN2; NKAIN3; NKAIN4; SLC24A2; SLC24A3; SLC24A4; SLC24A5 [PMID 1309946, 1325650, 7720699, 8626462, 8987816, 9037075 and 41 more]; SLC8A1; SLC8A2.
NALCN controls transport of the chemical sodium(1+) [PMID 1309946, 1325650, 7720699, 8626462, 8987816, 9037075 and 38 more].